MNXR163973: reaction in the MetaNetX namespace

Reaction: a holo-[mycocerosic acid synthase] (MNXM62610) + a long-chain fatty-acyl adenylate ester (MNXM743918) = AMP (MNXM728294) + a long-chain acyl-[(phenol)carboxyphthiodiolenone synthase] (MNXM743916)
Not balanced or not checked.
Compounds:
- a holo-[mycocerosic acid synthase] (MNXM62610; metacycM:MAS), C14H25N3O8PS*2, charge -1, SMILES [*]N[C@@H](COP(=O)([O-])OCC(C)(C)[C@@H](O)C(=O)NCCC(=O)NCCS)C([*])=O
- a long-chain fatty-acyl adenylate ester (MNXM743918; metacycM:Long-chain-fatty-acyl-AMPs), C23H36N5O8P*, charge -1, SMILES [*]CCCCCCCCCCCCC(=O)OP(=O)([O-])OC[C@H]1O[C@@H](N2C=NC3=C(N)N=CN=C32)[C@H](O)[C@@H]1O
- AMP (MNXM728294; chebi:456215), C10H12N5O7P, charge -2, SMILES NC1=NC=NC2=C1N=CN2[C@@H]1O[C@H](COP(=O)([O-])[O-])[C@@H](O)[C@H]1O
- a long-chain acyl-[(phenol)carboxyphthiodiolenone synthase] (MNXM743916; metacycM:Long-Chain-acyl-PpsAE), C27H48N3O9PS*3, charge -1, SMILES [*]CCCCCCCCCCCCC(=O)SCCNC(=O)CCNC(=O)[C@H](O)C(C)(C)COP(=O)([O-])OC[C@H](N[*])C([*])=O

The same reaction in each source database:
- MetaCyc RXN-18532: a long-chain fatty-acyl adenylate ester + a holo-[mycocerosic acid synthase] => a long-chain fatty acyl-[mycocerosic acid synthase] + AMP + H+
